Organism: Mammalia
Source: CORUM 5.0

Subunits:
1. Gp1bb
2. Gp5
3. Gp9
4. H671_8g19420

Complex: vWF-Ib-IX-V complex